Relations of Homo sapiens MVK in Comparative Toxicogenomics Database, through Pathway Commons
Pathway Commons computed the links between genes from records about chemicals. Many just mean that two genes share a chemical or a treatment in the cited papers.

MVK catalyses a step that precedes the step catalysed by ABCA1 [PMID 12477733, 20372816, 24073415]; ABCG1 [PMID 12477733, 20372816, 24073415]; APOA1 [PMID 12477733, 12531903, 20056921, 24073415]; CES1 [PMID 8049197, 11015575, 12477733, 12773168]; CYP11A1 [PMID 10888668, 11226075, 12477733, 16054388, 16199348, 19900470]; CYP27A1 [PMID 8078928, 8443234, 8496670, 9215552, 9660774, 11408283 and 10 more]; CYP3A4 [PMID 12477733]; CYP46A1 [PMID 12477733, 14640697, 19286353]; CYP7A1 [PMID 1175606, 7925343, 11013305, 12477733, 12700418, 15696852]; FGFR4 [PMID 12477733, 15750181]; LCAT [PMID 4847537, 12477733]; NPC1 [PMID 12477733, 16174794, 24073415]; TMEM97 [PMID 12477733, 18070364].
MVK changes the state of CASP3 [PMID 12477733, 24073415, 28275691, 35385781]; CLEC4E [PMID 12477733, 24073415, 26296894]; HRAS [PMID 12477733]; IL1B [PMID 17075836, 21430599, 24073415]; IL6 [PMID 17075836, 24073415]; MMP1 [PMID 17303772, 18625914, 24073415]; MMP9 [PMID 15728660, 24073415]; NR1I3 [PMID 12477733, 16051528, 24073415]; PARP1 [PMID 21910007, 24073415]; PPARA [PMID 11779144, 12477733, 24073415]; PTK2 [PMID 12477733, 15200425, 16470222, 18766339, 24073415, 35385781]; RETN [PMID 18023360, 24073415]; RHOA [PMID 12477733]; RXRA [PMID 11779144, 12477733, 24073415]; SREBF1 [PMID 12477733, 24073415, 27324795]; SREBF2 [PMID 12477733, 24073415, 27324795]; VDR [PMID 12477733, 16051528, 24073415].
MVK controls consumption of ATP [PMID 9392419]; desmosterol [PMID 12477733]; mevalonic acid [PMID 9392419].
MVK controls expression of IL1B [PMID 20304105].
MVK controls production of 2-trans,6-trans,10-trans-geranylgeranyl diphosphate [PMID 24073415]; cholesterol [PMID 12477733, 24073415]; farnesyl pyrophosphate [PMID 24073415].
MVK has its expression controlled by CGA; TP53 [PMID 26512780].
MVK has its state changed by CGA.
MVK is affected by 17beta-estradiol [PMID 19167446]; 2,2',4,4',5,5'-hexachlorobiphenyl [PMID 20638727]; 2-trans,6-trans,10-trans-geranylgeranyl diphosphate [PMID 9392419]; 22-Hydroxycholesterol [PMID 19426978]; 4,4'-sulfonyldiphenol [PMID 34186270]; 8-Br-cAMP [PMID 22079614]; Archazolid B [PMID 25218289]; Bisphenol B [PMID 34186270]; CGP 52608 [PMID 28238834]; Ganoderic acid A [PMID 29852127]; N(alpha)-methyl-L-tryptophan [PMID 31054353]; O-methyleugenol [PMID 32234424]; Selenium [PMID 19244175]; acrylamide [PMID 32763439]; aflatoxin B1 [PMID 20106945, 21641981, 22100608, 27153756]; all-trans-retinoic acid [PMID 33167477]; azaspiracid [PMID 28939011]; benzo[a]pyrene [PMID 21871943, 26238291, 27901495, 32234424]; beta-naphthoflavone [PMID 31225620]; cisplatin [PMID 27594783]; clavulanic acid [PMID 34767876]; copper(II) sulfate [PMID 19549813]; cyclosporin A [PMID 20106945]; dexamethasone [PMID 25047013]; disodium selenite [PMID 18175754].
MVK is affected by dolichyl phosphate [PMID 9392419]; farnesol [PMID 9392419, 20304105]; farnesyl pyrophosphate [PMID 9392419]; fluoxetine [PMID 37386098]; formaldehyde [PMID 23649840]; geraniol [PMID 20304105]; geranyl diphosphate [PMID 9392419]; geranylgeraniol [PMID 20304105]; isopentenyl diphosphate [PMID 9392419]; isotretinoin [PMID 20436886]; methamphetamine [PMID 25290377]; nickel atom [PMID 24768652]; obeticholic acid [PMID 27939613]; paracetamol [PMID 29067470]; perfluorononanoic acid [PMID 32588087]; perfluorooctane-1-sulfonic acid [PMID 36864359]; perfluorooctanoic acid [PMID 25868421, 30508572]; phenylpropanolamine [PMID 27756839]; potassium dichromate [PMID 23718831]; prenyl diphosphate [PMID 9392419]; progesterone [PMID 18070364]; sodium arsenite [PMID 29361514, 34032870]; sulforaphane [PMID 34767876]; sunitinib [PMID 31533062]; tipifarnib [PMID 21430599].
MVK is affected by trichostatin A [PMID 27188386]; troglitazone [PMID 25572481]; zoledronic acid [PMID 20977926].
MVK is in a complex with LHCGR; RORA.